Reaction: ATP + D-Pantoate <-> Diphosphate + Pantoyl adenylate (SABIO-RK)

Mycobacterium tuberculosis: pantoate---beta-alanine ligase (EC 6.3.2.1).
  - ATP + D-Pantoate => Pantoyl adenylate + Diphosphate; rate law Substrate inhibition; recombinant; pH 7.8, 30 °C; Ki(D-Pantoate) 0.001 ± 0.0002 M, kcat 0.05167 ± 0.001667 s^-1, concentration(unknown compound) 1.3e-05 M, Km(D-Pantoate) 5e-05 ± 1e-05 M, concentration(ATP) 0.01 M, concentration(D-Pantoate) 1e-05 to 0.015 M